Chlorophyll biosynthesis in Bigelowiella natans (Pedinomonas minutissima) (Chlorarachnion sp. (strain CCMP621))

Class: Porphyrin-containing compound metabolism

Member: Magnesium-chelatase subunit ChlI, gene chlI, UniProt Q06J65, EC 6.6.1.1
  protoporphyrin IX + Mg(2+) + ATP + H2O = Mg-protoporphyrin IX + ADP + phosphate + 3 H(+) [RHEA:13961]
  Location: Plastid, chloroplast
